# CAPN3
Organism: Homo sapiens
Identifier: P20807
Protein name: Calpain-3

Regulation collected from pathway and interaction resources:
- TTN (Titin) acts on CAPN3 [BioGRID, HINT, HPRD, Lit-BM-17, PhosphoPoint; PMID 8537379, 9642272, 10987085, 20860623, 9185618, 9763216, 23414517]
- CAST (Calpastatin) inhibits CAPN3 [SIGNOR; PMID 25969760]
- MYC (Myc proto-oncogene protein) activates CAPN3 [SPIKE; PMID 16915296]
- AR (Androgen receptor) regulates transcription of CAPN3 [HTRIdb; PMID 20610535]
- Binding partners, no direction known: CAPN3 [HINT, HPRD, HuRI; PMID 24846670, 29382717, 15073171]; NECAB2 [HPRD, SPIKE; PMID 16189514, 16713569]

Intercellular roles and location: intracellular